# MYH6
Organism: Homo sapiens
Identifier: P13533
Protein name: Myosin-6

Regulation collected from pathway and interaction resources:
- Signalling regulators without a cited paper, each activates MYH6: CDC42BPA, PPP1R12A, ROCK1, ROCK2 [Wang]
- THRA (Thyroid hormone receptor alpha) induces transcription of MYH6 [ExTRI, KEGG; PMID 11731612, 15737621, 9111345]
- YY1 (Transcriptional repressor protein YY1) represses transcription of MYH6 [ExTRI, NTNU.Curated; PMID 12754214, 15367688, 15567155]
- JARID2 (Protein Jumonji) represses transcription of MYH6 [ExTRI, GEREDB, TRRUST; PMID 15737621, 18805276]
- EGR1 (Early growth response protein 1) induces transcription of MYH6 [ExTRI, NTNU.Curated; PMID 2071571]
- ELK3 (ETS domain-containing protein Elk-3) represses transcription of MYH6 [ExTRI, SIGNOR, TRRUST, DoRothEA confidence D; PMID 12933792]
- FOS (Protein c-Fos) represses transcription of MYH6 [NTNU.Curated; PMID 17720185]
- JUN (Transcription factor Jun) represses transcription of MYH6 [ExTRI, NTNU.Curated; PMID 17720185]
- PURA (Transcriptional activator protein Pur-alpha) represses transcription of MYH6 [ExTRI, GEREDB, SIGNOR; PMID 12933792]
- PURB (Transcriptional regulator protein Pur-beta) represses transcription of MYH6 [GEREDB, SIGNOR; PMID 12933792]
- SRF (Serum response factor) induces transcription of MYH6 [ORegAnno, PAZAR, DoRothEA confidence D; PMID 15933209]
- TBX5 (T-box transcription factor TBX5) induces transcription of MYH6 [ARACNe-GTEx, GEREDB, TRRUST, DoRothEA confidence D; PMID 15735645]
- TEF (Thyrotroph embryonic factor) induces transcription of MYH6 [ORegAnno, PAZAR, DoRothEA confidence D; PMID 15933209]
- THRB (Thyroid hormone receptor beta) induces transcription of MYH6 [ExTRI, HOCOMOCO, KEGG, DoRothEA confidence C; PMID 11731612]
- Transcription factors without a cited paper, each regulates transcription of MYH6: NR2F2 [TFe, DoRothEA confidence A]
- Transcription factors without a cited paper, each induces transcription of MYH6: RXRA, RXRB, RXRG [KEGG-MEDICUS]
- Binding partners, no direction known: DDX25 [KEGG]; MYBPC3 [KEGG, Wang]; MYL3 [KEGG, Wang]; MYL9 [KEGG, Wang]; NFATC1 [KEGG]; TRB [KEGG]; TRB [KEGG]

Intercellular roles and location: intracellular